# Reflex, Ankle, Absent
Organism: Homo sapiens
Source: DisGeNet, disease

Members (5):
ABAT, ATXN7, CHRNB2, PMP22, TTPA